MetaCyc pathway: sulfate activation for sulfonation

3 reactions in ModelSEED biochemistry, ordered through shared intermediates.

1. rxn46550 | unnamed reaction | ADP + H+ => ATP + APS | EC 2.7.1.25; dG'0 -462.9 +/- 1.9 kcal/mol (dGPredictor)
2. rxn00361 | ATP:adenylylsulfate 3'-phosphotransferase | ATP + APS <=> ADP + 3-phosphoadenylylsulfate + H+ | EC 2.7.1.25; dG'0 -0.3 +/- 2.1 kcal/mol (dGPredictor)
3. rxn00379 | ATP:sulfate adenylyltransferase | PPi + APS => ATP + Sulfate + H+ | EC 2.7.7.4; dG'0 -11.3 +/- 0.5 kcal/mol (openTECR)

Classes: Assimilatory Sulfate Reduction; L-methionine De Novo Biosynthesis; L-methionine Biosynthesis; Activation; Sulfur Compound Metabolism; Proteinogenic Amino Acid Biosynthesis; Activation/Inactivation/Interconversion; Inorganic Nutrient Metabolism; Amino Acid Biosynthesis; Degradation/Utilization/Assimilation

Contained in: assimilatory sulfate reduction I; superpathway of sulfate assimilation and cysteine biosynthesis; superpathway of sulfur amino acid biosynthesis (Saccharomyces cerevisiae); superpathway of L-methionine biosynthesis (by sulfhydrylation)